XMP biosynthesis via salvage pathway in Clostridium botulinum (strain Alaska E43 / Type E3)

Class: Purine metabolism

Sub-pathway: XMP from xanthine
Step 1 of 1: Xanthine phosphoribosyltransferase, gene xpt (CLH_1899), UniProt B2V327, EC 2.4.2.22
  XMP + diphosphate = xanthine + 5-phospho-alpha-D-ribose 1-diphosphate [RHEA:10800]
  Location: Cytoplasm
  Evidence for the pathway: by sequence model
